Methionine Metabolism (SMP0000033, PW000056)

Organism: Homo sapiens
Category: Metabolite Pathway / Metabolic

Summary:
Methionine metabolism is a process that is necessary for humans. Methionine metabolism in mammals happens within two pathways, a methionine cycle and a transsulfuration sequence. These pathways have three common reactions with both pathways including the transformation of methionine to S-adenosylmethionine (SAM), the use of SAM in many different transmethylation reactions resulting in a methylated product plus S-adenosylhomocysteine, and the conversion of S-adenosylhomocysteine to produce the compounds homocysteine and adenosine. The reactions mentioned above not only produce cysteine, they also create a-ketobutyrate. This compound is then converted to succinyl-CoA through a three step process after being converted to propionyl-CoA. If the amino acids cysteine and methionine are available in enough quantity, the pathway will accumulate SAM and this will in turn encourage the production of cysteine and a-ketobutyrate, which are both glucogenic, through cystathionine synthase. When there is a lack of methionine, there is a decrease in the production of SAM, which limits cystathionine synthase activity.

Proteins:
S-methyl-5'-thioadenosine phosphorylase (MTAP, Q13126); S-adenosylmethionine synthase isoform type-2 (MAT2A, P31153); Methionine--tRNA ligase, cytoplasmic (MARS1, P56192); Spermidine synthase (SRM, P19623); Cystathionine gamma-lyase (CTH, P32929); Betaine--homocysteine S-methyltransferase 1 (BHMT, Q93088); S-adenosylmethionine decarboxylase proenzyme (AMD1, P17707); L-amino-acid oxidase (IL4I1, Q96RQ9); Cystathionine beta-synthase (CBS, P35520); Serine hydroxymethyltransferase, cytosolic (SHMT1, P34896); DNA (cytosine-5)-methyltransferase 1 (DNMT1, P26358); Methionine adenosyltransferase 2 subunit beta (MAT2B, Q9NZL9); Methylenetetrahydrofolate reductase (MTHFR, P42898); Choline dehydrogenase, mitochondrial (CHDH, Q8NE62); Methionine-R-sulfoxide reductase B3 (MSRB3, Q8IXL7); Methionine-R-sulfoxide reductase B2, mitochondrial (MSRB2, Q9Y3D2)

Metabolites:
10-Formyltetrahydrofolate; 2-Ketobutyric acid; 2-Oxo-4-methylthiobutanoic acid; 5'-Methylthioadenosine; 5,10-Methylene-THF; 5-Methyltetrahydrofolic acid; 5-Methylthioribose 1-phosphate; Acceptor; Adenosine; Adenosine monophosphate; Adenosine triphosphate; Ammonia; Carbon dioxide; Choline; Dimethylglycine; Glycine; Homocysteine; Hydrogen peroxide; L-Cystathionine; L-Cysteine; L-Homoserine; L-Methionine; L-Serine; Methionine sulfoxide; NAD; NADH; Oxygen; Phosphate; Putrescine; Pyrophosphate; Reduced acceptor; S-Adenosylhomocysteine; S-Adenosylmethioninamine; S-Adenosylmethionine; Sarcosine; Spermidine; Tetrahydrofolic acid; Water; oxidized thioredoxin; reduced thioredoxin; Betaine

Steps:
1. S-Adenosylmethionine => Carbon dioxide + S-Adenosylmethioninamine; enzyme: S-adenosylmethionine decarboxylase proenzyme (AMD1); EC 4.1.1.50; in Cytosol
2. S-Adenosylmethioninamine + Putrescine => 5'-Methylthioadenosine + Spermidine; enzyme: Spermidine synthase (SRM); EC 2.5.1.16; in Cytosol
3. Phosphate + 5'-Methylthioadenosine => 5-Methylthioribose 1-phosphate + L-Methionine; enzyme: S-methyl-5'-thioadenosine phosphorylase (MTAP); EC 2.4.2.28; in Cytosol
4. L-Methionine + oxidized thioredoxin => Methionine sulfoxide + reduced thioredoxin; enzyme: Methionine-R-sulfoxide reductase B2, mitochondrial (MSRB2); EC 1.8.4.-; in Mitochondrion
5. tRNA(Met) + Adenosine triphosphate + L-Methionine => Adenosine monophosphate + Pyrophosphate + L-Methionyl-tRNA(Met); enzyme: Methionine--tRNA ligase, cytoplasmic (MARS1); EC 6.1.1.10; in Cytosol
6. L-Methionyl-tRNA(Met) + 10-Formyltetrahydrofolate => Tetrahydrofolic acid + N-formylmethionyl-tRNA(fMet); in Cytosol
7. Tetrahydrofolic acid + L-Serine => Glycine + 5,10-Methylene-THF + Water; enzyme: Serine hydroxymethyltransferase, cytosolic (SHMT1); EC 2.1.2.1; in Cytosol
8. S-Adenosylmethionine + Glycine => S-Adenosylhomocysteine + Sarcosine; enzyme: DNA (cytosine-5)-methyltransferase 1 (DNMT1); EC 2.1.1.37; in Nucleus
9. NADH + 5,10-Methylene-THF => NAD + 5-Methyltetrahydrofolic acid; enzyme: Methylenetetrahydrofolate reductase (MTHFR); EC 1.5.1.20; in Cytosol
10. L-Methionine + oxidized thioredoxin => Methionine sulfoxide + reduced thioredoxin; enzyme: Methionine-R-sulfoxide reductase B3 (MSRB3); EC 1.8.4.-; in Mitochondrion
11. Oxygen + L-Methionine + Water => 2-Oxo-4-methylthiobutanoic acid + Ammonia + Hydrogen peroxide; enzyme: L-amino-acid oxidase (IL4I1); EC 1.4.3.2; in Cytosol
12. Adenosine triphosphate + L-Methionine + Water => Phosphate + Pyrophosphate + S-Adenosylmethionine; enzyme: S-adenosylmethionine synthase (MAT2B, MAT2A); EC 2.5.1.6; in Cytosol
13. L-Homoserine + L-Serine => L-Cystathionine + Water; enzyme: Cystathionine beta-synthase (CBS); EC 4.2.1.22; in Cytosol
14. L-Cystathionine => Homocysteine; enzyme: Betaine--homocysteine S-methyltransferase 1 (BHMT); EC 2.1.1.5; in Cytosol
15. L-Serine + Homocysteine => Water + L-Cystathionine; enzyme: Cystathionine beta-synthase (CBS); EC 4.2.1.22; in Cytosol
16. L-Cystathionine + Water => L-Cysteine + 2-Ketobutyric acid; enzyme: Cystathionine gamma-lyase (CTH); EC 4.4.1.1; in Cytosol
17. 5-Methyltetrahydrofolic acid + Homocysteine => Tetrahydrofolic acid + L-Methionine; in Cytosol
18. Choline + Acceptor => Reduced acceptor + Betaine; enzyme: Choline dehydrogenase, mitochondrial (CHDH); EC 1.1.99.1; in Mitochondrion
19. Betaine + Homocysteine => Dimethylglycine + L-Methionine; enzyme: Betaine--homocysteine S-methyltransferase 1 (BHMT); EC 2.1.1.5; in Cytosol
20. S-Adenosylhomocysteine + Water => Adenosine + Homocysteine; in Cytosol

Linked pathways:
Sulfate/Sulfite Metabolism (SMP0000041) via Homocysteine; Glycine and Serine Metabolism (SMP0000004) via L-Homoserine; Cysteine Metabolism (SMP0000013) via L-Cysteine

References:
PMID 8505317, PMID 9056951, PMID 14702039, PMID 9680386, PMID 8826441, PMID 8940272, PMID 8968737, PMID 8968735, PMID 9013615, PMID 12574942, PMID 1339280, PMID 9790750, PMID 10338090, PMID 7903580